L-leucine biosynthesis in Nitratiruptor sp. (strain SB155-2)

Class: Amino-acid biosynthesis

Sub-pathway: L-leucine from 3-methyl-2-oxobutanoate
Step 1 of 4: 2-isopropylmalate synthase, gene leuA (NIS_1407), UniProt A6Q4V5, EC 2.3.3.13
  3-methyl-2-oxobutanoate + acetyl-CoA + H2O = (2S)-2-isopropylmalate + CoA + H(+) [RHEA:21524]
  Cofactors: Mn(2+)
  Location: Cytoplasm
  Evidence for the pathway: by sequence model
Step 2 of 4: 3-isopropylmalate dehydratase large subunit, gene leuC (NIS_1669), UniProt A6Q5L6, EC 4.2.1.33
  (2R,3S)-3-isopropylmalate = (2S)-2-isopropylmalate [RHEA:32287]
  Cofactors: [4Fe-4S] cluster
  Evidence for the pathway: by sequence model
